# AT5G24240, phosphatidylinositol 3- and 4-kinase / ubiquitin family protein (Arabidopsis thaliana)

Lipid-related gene in the LIPID MAPS Proteome Database (LMP010792). Gene ID 832491. UniProt Q9FNF8.

Synonyms: MOP9.5; MOP9_5
Alternate names: phosphatidylinositol 3- and 4-kinase / ubiquitin family protein
EC Number: 2.7.1.67
Catalytic Activity: ATP + 1-phosphatidyl-1D-myo-inositol = ADP + 1-phosphatidyl-1D-myo-inositol 4-phosphate.
Function: The phosphorylation of phosphatidylinositol (PI) to PI4P is the first committed step in the generation of phosphatidylinositol 4,5-bisphosphate (PIP2), a precursor of the second messenger inositol 1,4,5-trisphosphate (InsP3). {ECO:0000250}.
Similarity: Belongs to the PI3/PI4-kinase family. Type II PI4K subfamily. {ECO:0000305}.
Similarity: Contains 1 PI3K/PI4K domain. {ECO:0000305}.
Similarity: Contains 2 ubiquitin-like domains. {ECO:0000255 PROSITE-ProRule:PRU00214}.
GO function: 1-phosphatidylinositol 4-kinase activity (IEA)
GO component: peroxisome (IDA)
Domains: Phosphatidylinositol 3-/4-kinase, catalytic domain; Protein kinase-like domain; Ubiquitin-like; Ubiquitin-related domain